UPF0234 protein YajQ (yajQ, b0426, UniProt P0A8E7)

Organism: Escherichia coli K-12 MG1655
General function: cellular response to DNA damage stimulus
Specific function: Binds nucleotides, may bind tRNA.

Gene Ontology:
Function: ATP binding; cellular response to DNA damage stimulus; GTP binding; tRNA binding